Enzyme: PR:P70032
Species: Xenopus laevis
Database: iPTMnet
Note: the organism is that of the substrates

Substrates (phosphorylation sites) (1):
- bub1b.L (BUB1B, mitotic checkpoint serine/threonine kinase L homeolog): T605 (PRO); PMID 12163471, 17998400
